PUM3 (KIAA0020)
Signalling relations curated in SPIKE. Organism: Homo sapiens.

- Interacts with: HPS6 (IP) [PMID 16169070]